ZNF692
Type: protein
Organism: Homo sapiens
Identifier: Q9BU19
Protein name: Zinc finger protein 692

Curated causal relations that act on it:
AMPK (complex: PRKAB2, PRKAG1, PRKAA2, PRKAA1, PRKAG3, PRKAG2, PRKAB1) down-regulates ZNF692 by phosphorylation at Ser470 (VAAHRSKsHPALLLA).
  Evidence (PMID 17097062; Homo sapiens): Arebp is phosphorylated at ser(470) by ampk. Phosphorylation reduces the dna-binding activity of arebp.

PRKAA1 (5'-AMP-activated protein kinase catalytic subunit alpha-1) down-regulates ZNF692 by phosphorylation at Ser470 (VAAHRSKsHPALLLA); acting in AMPK.
  Evidence (PMID 17097062; Homo sapiens): Arebp is phosphorylated at ser(470) by ampk. Phosphorylation reduces the dna-binding activity of arebp.